alpha-D-Man-(1->4)-beta-D-Gal-(1->3)-alpha-D-GlcNAc-PP-Und (cpd47392) in ModelSEED biochemistry

formula C75H123NO22P2, charge -2, mass 1452.738; SMILES CC(=O)N[C@H]1[C@@H](OP(=O)([O-])OP(=O)([O-])OC/C=C(/C)CC/C=C(/C)CC/C=C(/C)CC/C=C(/C)CC/C=C(/C)CC/C=C(/C)CC/C=C(/C)CC/C=C(/C)CC/C=C(\C)CC/C=C(\C)CCC=C(C)C)O[C@H](CO)[C@@H](O)[C@@H]1O[C@@H]1O[C@H](CO)[C@H](O[C@H]2O[C@H](CO)[C@@H](O)[C@H](O)[C@@H]2O)[C@H](O)[C@H]1O; InChIKey PGOLTABEHJUOKW-ZZKNNODUSA-L

Synonyms: alpha-D-mannopyranosyl-(1->4)-beta-D-galactopyranosyl-(1->3)-N-acetyl-alpha-D-glucosaminyl-diphospho-ditrans,octacis-undecaprenol

MetaCyc CPD-24079

Formed in:
- GDP-mannose + beta-D-Gal-(1->3)-alpha-D-GlcNAc-diphospho-ditrans,octacis-undecaprenol <=> GDP + H+ + alpha-D-Man-(1->4)-beta-D-Gal-(1->3)-alpha-D-GlcNAc-PP-Und (rxn60486)
Consumed in:
- dTDP-4-acetamido-4,6-dideoxy-D-glucose + alpha-D-Man-(1->4)-beta-D-Gal-(1->3)-alpha-D-GlcNAc-PP-Und <=> H+ + dTDP + beta-D-Qui4NAc-(1->2)-alpha-D-Man-(1->4)-beta-D-Gal-(1->3)-alpha-D-GlcNAc-PP-Und (rxn57994)